outer dynein arm-docking complex subunit 5
KEGG ortholog K27179
Symbol: ODAD5, CLXN, EFCAB1

[Diseases]
- Primary ciliary dyskinesia (H00564)

[Functional classification]
- KEGG Orthology (KO) > Brite Hierarchies > Protein families: signaling and cellular processes > Cilium and associated proteins
- Cilium and associated proteins > Motile cilia and associated proteins > ODA docking complex

[Genes in model organisms]
- Homo sapiens (human): CLXN
- Mus musculus (house mouse): Clxn, 1700109H08Rik
- Drosophila melanogaster (fruit fly): d-cup, CG15177, sowi, sunz, CG2256, CG3565
- Rattus norvegicus (rat): Clxn, 1700109H08Rikl
- Danio rerio (zebrafish): clxn

[Cross-references]
- GO: 0120152

[References]
- Sasaki K et al. Calaxin is required for cilia-driven determination of vertebrate laterality. Commun Biol 2:226 (2019) doi:10.1038/s42003-019-0462-y
